Reaction: 5beta-pregnane-3,20-dione:(acceptor) delta4-oxidoreductase
KEGG reaction R02215

## Equation
5beta-Pregnane-3,20-dione + Acceptor <=> Progesterone + Reduced acceptor

## Compounds
* Acceptor (C00028)
* Reduced acceptor (C00030)
* Progesterone (C00410, C21H30O2)
* 5beta-Pregnane-3,20-dione (C05479, C21H32O2)

## Substrate-product pairs
* Progesterone / 5beta-Pregnane-3,20-dione (RC00145)

## Pathways
* Steroid hormone biosynthesis (map00140)
* Metabolic pathways (map01100)

## Enzymes
* 3-oxo-5beta-steroid 4-dehydrogenase (EC 1.3.99.6)

## Orthologs
* 3-oxo-5-beta-steroid 4-dehydrogenase (AKR1D1, K00251): human AKR1D1
